Candidate Homo sapiens genes, from OCR of the figure and alias matching: RAD51, BRCA1, BRCA2

Caption: An example that illustrates the principle of gene therapy is shown. A DSB is introduced into a nonfunctional (frowny face) locus of human genomic DNA designated as YFG. YFG is nonfunctional because it contains some sort of mutation (red asterisk). The chromosomal DSB undergoes resection to yield single-stranded 3′-OH overhangs. These resected ends are platforms for the recruitment of a bevy of recombinational repair proteins, principally including RAD51 and BRCA1/2. If a donor DNA (green YF rectangle) is present, these recombinational proteins facilitate the replacement of the chromosomal YF sequences with the donor sequences. This results in the restoration of a functional chromosomal YFG (smiley face) following completion of repair
Paper: Gene editing and CRISPR-dependent homology-mediated end joining. Brian L. Ruis, et al. Exp Mol Med. 2025 Jul;57(7). PMC12322213, F2
Pathway figure: The HDR pathway
